gallotannin biosynthesis

Organisms with evidence: Rhus typhina
Source: PlantCyc 17.0

Identifier: PWY-5477
Pathway class: Gallotannin Biosynthesis
Part of: superpathway of hydrolyzable tannin biosynthesis
Linked pathways: 1,2,3,4,6-pentagalloylglucose -> pentagalloylglucose biosynthesis
Expected taxonomic range: Saxifragales; asterids; rosids
References: PMID 6652813, 16153405, 11142343, 15889414, 10641736, 2148866, 11672728, 12430027

Summary:
General background: Gallotannins belong to the 'complex' galloylglucose group of hydrolysable tannins which are built by addition of further galloyl residues to 1,2,3,4,6-pentagalloylglucose (see pentagalloylglucose biosynthesis). Gallotannins are characterized by meta-depside group, i.e. the esterification with another molecule of β-glucogallin at the meta-position of the galloyl residue. The gallotannins found in Rhus typhina (Staghorn sumac) vary from gallotannins found in other plants, e.g. Paeonia lactiflora [PMID 6652813] in that the C1 and C6 positions of the glucose core remain free of depside attachments [PMID 16153405] indicating a deviant set of enzymes in those plants. Hydrolyzable tannins are widely distributed among plants but differ with regard to gallotannins (more restricted occurence) and ellagitannins (broad occurence). Gallotannins have also been used in human health care for their anti-cancer and apoptosis-inducing properties [PMID 11142343] [PMID 15889414] as well as their radical scavenging activities that marks gallotannins as potent antioxidants [PMID 10641736]. About the pathway: The experimental data clearly indicate that the impressive number of gallotannins is produced following one general reaction type. The question whether there are one (or few) unspecific enzyme(s) or many specific enzymes involved in the gallotannin biosynthesis has been answered in favor of the latter by the isolation, purification and characterization of 5 different enzymes. Those enzymes catalyze the progressive galloylation of pentagalloylglucose towards penta-, hexa- and heptagalloylglucoses and even higher substituted galloylglucoses [PMID 2148866]. Although the enzymes itself are not very specific towards their substrates it was found on the basis of calculated catalytic efficiency that each of them had a preferred substrate (and major product) and therefore operates along a mainstream metabolic sequence [PMID 16153405]. The five galloyltransferases identified in sumac (also called galloyltransferase A to E) have been demonstrated to catalyze the 4- and 2-O-acylation of 1,2,3,4,6-pentagalloylglucose towards more substituted gallotannins such as 4-O-digalloyl-1,2,3,6-tetra-O-galloyl-β-D-glucose and 2,4-di-O-digalloyl-1,3,6-tri-O-galloyl-β-D-glucose (galloyltransferase A) - left site of the pathway or the 3-O-acylation of 1,2,3,4,6-pentagalloylglucose to form the gallotannins 3-O-digalloyl-1,2,4,6-tetra-O-galloyl-β-D-glucose (galloyltransferase C) - middle part of the pathway. Two other galloyltransferases, i.e. galloyltransferase B [PMID 11672728] and galloyltransferase D [PMID 12430027] then further galloylates 3-O-digalloyl-1,2,4,6-tetra-O-galloyl-β-D-glucose to form 3-O-trigalloyl-1,2,4,6-tetra-O-galloyl-β-D-glucose [PMID 11672728]. The enzyme affording the conversion of 2-O-digalloyl-1,3,4,6-tetra-O-galloylglucose to 2,4-di-O-digalloyl-1,3,6-tri-O-galloylglucose and 2,3-di-O-digalloyl-1,4,6-tri-O-galloylglucose (galloyltransferase E) - right site of the pathway [PMID 12430027] completes the metabolic grid forming the various heptagalloylglucoses in sumac.

Reactions in order:
1. 1,2,3,4,6-pentagalloylglucose + 1-O-galloyl-β-D-glucose => 4-O-digalloyl-1,2,3,6-tetra-O-β-D-galloylglucose + D-glucopyranose (EC 2.3.1; RXN-8721)
   enzyme: β-glucogallin: 1,2,3,4,6-pentagalloyl-β-D-glucose (2,4-O-digalloyl)-galloyltransferase [Rhus typhina], gene not recorded; evidence: PMID 2148866. Note: Various enzyme activities in extracts from leaves of Rhus typhina have been found to further galloylate pentagalloylglucose to yield a variety of oligomeric gallotannins. The enzyme catalyzing the 4- and 2-O-acylation of 1,2,3,4,6-pentagalloylglucose towards more substituted gallotannins such as 4-O-digalloyl-1,2,3,6-tetra-O-galloyl-β-D-glucose and 2,4-di-O-digalloyl-1,3,6-tri-O-galloyl-β-D-glucose, respectively has been isolated from leaves of Rhus typhina. The enzyme, i.e. β-glucogallin: 1,2,3,4,6-pentagalloyl-β-D-glucose (2,4-O-digalloyl)-galloyltransferase (AKA galloyltransferase A) was purified to homogeneity and biochemically characterized. Besides the standard substrated pentagalloylglucose and its subsequent product, hexagalloylglucose, hepta-and octagalloylglucoses were acylated with high efficiency indicating that the enzyme might be involved in biosynthesis of even higher substituted gallotannins.
2. 4-O-digalloyl-1,2,3,6-tetra-O-β-D-galloylglucose + 1-O-galloyl-β-D-glucose => 2,4-O-digalloyl-1,3,6-tri-O-β-D-galloylglucose + D-glucopyranose (EC 2.3.1; RXN-8727)
   enzyme: β-glucogallin: 1,2,3,4,6-pentagalloyl-β-D-glucose (2,4-O-digalloyl)-galloyltransferase [Rhus typhina], gene not recorded; evidence: PMID 2148866. Note: Various enzyme activities in extracts from leaves of Rhus typhina have been found to further galloylate pentagalloylglucose to yield a variety of oligomeric gallotannins. The enzyme catalyzing the 4- and 2-O-acylation of 1,2,3,4,6-pentagalloylglucose towards more substituted gallotannins such as 4-O-digalloyl-1,2,3,6-tetra-O-galloyl-β-D-glucose and 2,4-di-O-digalloyl-1,3,6-tri-O-galloyl-β-D-glucose, respectively has been isolated from leaves of Rhus typhina. The enzyme, i.e. β-glucogallin: 1,2,3,4,6-pentagalloyl-β-D-glucose (2,4-O-digalloyl)-galloyltransferase (AKA galloyltransferase A) was purified to homogeneity and biochemically characterized. Besides the standard substrated pentagalloylglucose and its subsequent product, hexagalloylglucose, hepta-and octagalloylglucoses were acylated with high efficiency indicating that the enzyme might be involved in biosynthesis of even higher substituted gallotannins.
3. 1,2,3,4,6-pentagalloylglucose + 1-O-galloyl-β-D-glucose => 3-O-digalloyl-1,2,4,6-tetra-O-β-D-galloylglucose + D-glucopyranose (EC 2.3.1; RXN-8722)
   enzyme: β-glucogallin: 1,2,3,4,6-pentagalloyl-β-D-glucose (3-O-digalloyl)-galloyltransferase [Rhus typhina], gene not recorded; evidence: PMID 2148866. Note: Various enzyme activities in extracts from leaves of Rhus typhina have been found to further galloylate pentagalloylglucose to yield a variety of oligomeric gallotannins. The enzyme catalyzing the 3-O-acylation of 1,2,3,4,6-pentagalloylglucose to form the gallotannins 3-O-digalloyl-1,2,4,6-tetra-O-galloyl-β-D-glucose has been isolated and purified from leaves of Rhus typhina. The enzyme, i.e β-glucogallin: 1,2,3,4,6-pentagalloyl-β-D-glucose (3-O-digalloyl)-galloyltransferase (AKA galloyltransferase C) appears to be a homotetramer that preferably acylated pentagalloylglucose but also accepted various hexagalloylglucoses indicating the involvement in the substitution of more complex gallotannins as well.
4. 3-O-digalloyl-1,2,4,6-tetra-O-β-D-galloylglucose + 1-O-galloyl-β-D-glucose => 3-O-trigalloyl-1,2,4,6-tetra-O-β-D-galloylglucose + D-glucopyranose (EC 2.3.1; RXN-8726)
   enzyme: β-glucogallin: hexagalloylglucose 3-O-galloyltransferase [Rhus typhina], gene not recorded; evidence: PMID 2148866, 11672728. Note: Various enzyme activities in extracts from leaves of Rhus typhina have been found to further galloylate pentagalloylglucose to yield a variety of oligomeric gallotannins. An enzyme that preferentially catalyzed the acylation of the 3-position of the hexagalloylglucose, 3-O-digalloyl-1,2,4,6-tetra-O-galloylglucose to form 3-O-trigalloyl-1,2,4,6-tetra-O-galloyl-β-D-glucose has been isolated and purified from leaves of Rhus typhina. The enzyme, i.e. β-glucogallin: hexagalloylglucose 3-O-galloyltransferase (AKA galloyltransferase B) appears to exist in an α4β4-configuration as denaturating SDS revealed two major proteins with 36 and 24 kDa, respectively. The substrate specificity was pronounced towards 3-O-digalloyl-1,2,4,6-tetra-O-galloylglucose, whereas other hexa- and heptagalloylglucoses were accepted with much lower affinity. Noticeably, the enzyme demonstrated a distinct cold-tolerance as well as a excellent heat-stability which distinguished it from other galloylglucose transferases isolated from Rhus typhina.
   enzyme: β-glucogallin: 3-O-digalloyl-1,2,4,6-tetra-O-galloylglucose 3-O-galloyltransferase [Rhus typhina], gene not recorded; evidence: PMID 2148866, 12430027. Note: Various enzyme activities in extracts from leaves of Rhus typhina have been found to further galloylate pentagalloylglucose to yield a variety of oligomeric gallotannins. The enzyme catalyzing the conversion of 3-O-digalloyl-1,2,4,6-tetra-O-galloylglucose to 3-O-trigalloyl-1,2,4,6-tetra-O-galloylglucose has been isolated from leaves of Rhus typhina. The enzyme, i.e. β-glucogallin: 3-O-digalloyl-1,2,4,6-tetra-O-galloylglucose 3-O-galloyltransferase (AKA galloyltransferase D) has been partially purified and characterized, revealing the substrate preference towards the above mentioned hexagalloylglucose. Although other hexa- and heptagalloylglucoses could also serve as substrates the catalytic efficiency was considerably higher for the conversion of 3-O-digalloyl-1,2,4,6-tetra-O-galloylglucose.
5. 1,2,3,4,6-pentagalloylglucose + 1-O-galloyl-β-D-glucose => 2-O-digalloyl-1,3,4,6-tetra-O-β-D-galloylglucose + D-glucopyranose (EC 2.3.1; RXN-8723)
   no enzyme is linked to this step in the database
6. 2-O-digalloyl-1,3,4,6-tetra-O-β-D-galloylglucose + 1-O-galloyl-β-D-glucose => 2,4-O-digalloyl-1,3,6-tri-O-β-D-galloylglucose + D-glucopyranose (EC 2.3.1; RXN-8725)
   enzyme: β-glucogallin: 3-O-trigalloyl-1,2,4,6-tetra-O-galloylglucose O-galloyltransferase [Rhus typhina], gene not recorded; evidence: PMID 2148866, 12430027. Note: Various enzyme activities in extracts from leaves of Rhus typhina have been found to further galloylate pentagalloylglucose to yield a variety of oligomeric gallotannins (Hofmann et al. 1990 - 2148866). The enzyme catalyzing the preferred conversion of heptagalloylglucoses to higher substituted galloylglucoses but also affording the conversion of 2-O-digalloyl-1,3,4,6-tetra-O-galloylglucose to 2,4-di-O-digalloyl-1,3,6-tri-O-galloylglucose and 2,3-di-O-digalloyl-1,4,6-tri-O-galloylglucose, respectively has been isolated from leaves of Rhus typhina. The enzyme, i.e. β-glucogallin: 3-O-trigalloyl-1,2,4,6-tetra-O-galloylglucose O-galloyltransferase (AKA galloyltransferase E) has been partially purified and characterized, revealing the substrate preference towards the above mentioned hexagalloylglucose.
7. 2-O-digalloyl-1,3,4,6-tetra-O-β-D-galloylglucose + 1-O-galloyl-β-D-glucose => 2,3-O-digalloyl-1,4,6-tri-O-β-D-galloylglucose + D-glucopyranose (EC 2.3.1; RXN-8724)
   enzyme: β-glucogallin: 3-O-trigalloyl-1,2,4,6-tetra-O-galloylglucose O-galloyltransferase [Rhus typhina], gene not recorded; evidence: PMID 2148866, 12430027. Note: Various enzyme activities in extracts from leaves of Rhus typhina have been found to further galloylate pentagalloylglucose to yield a variety of oligomeric gallotannins (Hofmann et al. 1990 - 2148866). The enzyme catalyzing the preferred conversion of heptagalloylglucoses to higher substituted galloylglucoses but also affording the conversion of 2-O-digalloyl-1,3,4,6-tetra-O-galloylglucose to 2,4-di-O-digalloyl-1,3,6-tri-O-galloylglucose and 2,3-di-O-digalloyl-1,4,6-tri-O-galloylglucose, respectively has been isolated from leaves of Rhus typhina. The enzyme, i.e. β-glucogallin: 3-O-trigalloyl-1,2,4,6-tetra-O-galloylglucose O-galloyltransferase (AKA galloyltransferase E) has been partially purified and characterized, revealing the substrate preference towards the above mentioned hexagalloylglucose.
   follows step 5
